TRNA-queuosine biosynthesis in Synechococcus sp. (strain WH7803)

Class: tRNA modification

Member: S-adenosylmethionine:tRNA ribosyltransferase-isomerase, gene queA (SynWH7803_0584), UniProt A5GJ95, EC 2.4.99.17
  7-aminomethyl-7-carbaguanosine(34) in tRNA + S-adenosyl-L-methionine = epoxyqueuosine(34) in tRNA + adenine + L-methionine + 2 H(+) [RHEA:32155]
  Location: Cytoplasm
  Function: Transfers and isomerizes the ribose moiety from AdoMet to the 7-aminomethyl group of 7-deazaguanine (preQ1-tRNA) to give epoxyqueuosine (oQ-tRNA).
  Evidence for the pathway: by sequence model
